Pathway figure: Illustration of GnRH signaling pathways necessary for FSHB induction
Paper: Phosphorylation of ATF2 and Interaction with NFY Induces c-Jun in the Gonadotrope. Lacey L. Lindaman, et al. Mol Cell Endocrinol. ;365(2):316-326. PMC3529762, Figure 11
Possible Homo sapiens genes, matched automatically to the figure's text: SRF, ATF2, FSHB

Caption: Illustration of GnRH signaling pathways necessary for FSHβ induction. c-Fos is rapidly induced by GnRH through activation of ERK1/2, which is dependent on PKC, and its phosphorylation of transcription factor ELK1, which is similar to c-Fos activation by growth factors. c-Fos induction however, also requires SRF phosphorylation by CamKII that allows prebound SRF to interact with ELK1 and activate transcription, which represents specificity of GnRH signaling pathway. GnRH induction of c-Jun occurs by activation of p38, through yet unknown mechanisms, and phosphorylation of prebound ATF2, which interacts with basal factor NFY. Once induced, c-Fos and c-Jun heterodimerize to form AP1, bind FSHβ promoter and interact with NFY to induce FSHβ transcription.
